Organism: Azoarcus olearius

Sub-pathway: sn-glycerol 3-phosphate from glycerol
Step 1 of 1: Glycerol kinase, gene glpK (azo2751), UniProt A1K962, EC 2.7.1.30
  glycerol + ATP = sn-glycerol 3-phosphate + ADP + H(+) [RHEA:21644]
  Regulation: Inhibited by fructose 1,6-bisphosphate (FBP).
  Evidence for the pathway: by sequence model

Pathway: glycerol degradation via glycerol kinase pathway (polyol metabolism) in Azoarcus olearius.
